Relations of Homo sapiens NELFA in Comparative Toxicogenomics Database, through Pathway Commons
Gene-to-gene relations here were derived automatically, often by joining two papers through a shared chemical. They need not mean that one gene acts on the other.

NELFA has its expression controlled by INS [PMID 28628672].
NELFA has its state changed by OGA.
NELFA is affected by 3-isobutyl-1-methyl-7H-xanthine [PMID 28628672]; Aflatoxin B2 alpha [PMID 30157460]; Arsenic [PMID 25304211]; FR900359 [PMID 37730182]; N(alpha)-methyl-L-tryptophan [PMID 31054353]; Resveratrol [PMID 23557933]; Selenium [PMID 19244175]; Vitamin E [PMID 19244175]; acrolein [PMID 32699268, 32845096]; aflatoxin B1 [PMID 30157460]; alpha-pinene [PMID 32699268]; benzo[a]pyrene [PMID 27901495, 30157460]; benzo[e]pyrene [PMID 30157460]; bisphenol A [PMID 28628672, 31601247, 33376534]; cadmium atom [PMID 24376830]; caffeine [PMID 35688186]; coumarin [PMID 35688186]; cyclosporin A [PMID 25562108]; dexamethasone [PMID 16144937, 28628672]; disodium selenite [PMID 18175754]; enzyme inhibitor [PMID 23301498]; fulvestrant [PMID 31601247]; indometacin [PMID 28628672]; ivermectin [PMID 32959892]; methapyrilene [PMID 30157460].
NELFA is affected by ozone [PMID 32699268, 32845096]; sunitinib [PMID 31533062]; valproic acid [PMID 25979313, 29154799]; volatile organic compound [PMID 32699268].